Regulon: SufR regulon
Organism: Synechococcus sp. PCC 7002
Source: RegPrecise 3
Regulator type: Transcription factor
Regulation mode: repressor
Size: 6 genes in 3 operons
Method: comparative genomics reconstruction; positions are relative to the first gene's start codon
Biological process: Iron-sulfur cluster biogenesis
Effector: Iron-sulfur cluster redox state
Regulator family: [Other]
Regulator locus tag: SYNPCC7002_A1815
Regulog: SufR - Cyanobacteria

Regulated operons:
- sufR. Sites: TTTAACAACTGTTTGGTTGTTTTA at -80 (score 5.5); TTTAACAACAAAAAAGTTGTCAAA at -39 (score 5.8). Genes: sufR (SYNPCC7002_A1815): Iron-sulfur cluster biogenesis regulator SufR in Cyanobacteria.
- nifJ. Site: TTTAGCAAGCATTTTGTTGTTAAA at -152 (score 5.1). Genes: nifJ (SYNPCC7002_A1443): Pyruvate oxidoreductase.
- sufB-sufC-sufD-sufS. Sites: TTTGACAACTTTTTTGTTGTTAAA at -145 (score 5.2); TAAAACAACCAAACAGTTGTTAAA at -104 (score 5.6). Genes: sufB (SYNPCC7002_A1814): Iron-sulfur assembly protein; sufC (SYNPCC7002_A1813): Iron-sulfur assembly ATPase; sufD (SYNPCC7002_A1812): Iron-sulfur assembly protein; sufS (SYNPCC7002_A1811): Cysteine desulfurase (EC 2.8.1.7).
